L-threonine biosynthesis in Bacillus sp. (strain MGA3)

Class: Amino-acid biosynthesis

Sub-pathway: L-threonine from L-aspartate
Step 1 of 5: Aspartokinase, gene lysC, UniProt Q59229, EC 2.7.2.4
  L-aspartate + ATP = 4-phospho-L-aspartate + ADP [RHEA:23776]
  Regulation: Lysine-sensitive.
  Function: Catalyzes the phosphorylation of the beta-carboxyl group of aspartic acid with ATP to yield 4-phospho-L-aspartate, which is involved in the branched biosynthetic pathway leading to the biosynthesis of amino acids threonine, isoleucine and methionine.
